Relations of Homo sapiens ACSS1 in PathBank, through Pathway Commons
Pathway Commons derived these pairs by rule from the database's reactions. Any PMIDs belong to those reactions, and may not test the pair.

ACSS1 catalyses a step that follows the step catalysed by ACAA2 [PMID 4326157, 4721607, 7649996, 7775433, 7923814, 8241273 and 12 more]; ACOT12; ACYP1; AMDHD2; ASPA; BAAT; COASY [PMID 11923312]; CS [PMID 4326157, 6824331, 9792662, 9809442, 9933076, 11150295 and 6 more]; ENPP1 [PMID 1121274, 1679347, 3194209, 4326157, 6378901, 8241273 and 1 more]; GCAT [PMID 2263504, 4326157, 10712613, 11150295]; GLYAT [PMID 657530, 931988, 3705620, 3707752, 4326157, 7802672 and 6 more]; GMPS [PMID 1924964, 2009071, 2884217, 7341659, 10843999, 11150295]; GNPNAT1; HADHA [PMID 16788062, 17762044, 19737925]; HADHB [PMID 4326157, 7649996, 7775433, 7923814, 9469587, 9568246 and 11 more]; HMGCS1 [PMID 7913309]; HMGCS2 [PMID 4326157, 7893153, 11150295, 11479731, 16788062, 17762044]; MARS1; NADSYN1; NUDT12; PRPS1L1; SUCLG1 [PMID 4326157, 9765290, 9765291, 10727444, 11150295, 13181903 and 7 more]; SUCLG2 [PMID 4326157, 9765290, 9765291, 10727444, 11150295, 13181903 and 6 more].
ACSS1 catalyses a step that precedes the step catalysed by ACAA2 [PMID 3597357, 4062874, 4326157, 4721607, 7649996, 7775433 and 15 more]; ACOT12; ACSS2; ADSL; AK1; AMPD1; APRT; ASNS; CS [PMID 4326157, 6824331, 9792662, 9809442, 9933076, 11150295 and 6 more]; DARS1; ENPP1 [PMID 1121274, 1679347, 3194209, 4326157, 6378901, 8241273 and 1 more]; EPRS1; GCAT [PMID 4326157, 10712613, 11150295]; GNPNAT1; HADHA; HADHB [PMID 3597357, 4062874, 4326157, 7649996, 7775433, 7923814 and 11 more]; HMGCS1 [PMID 7913309]; HMGCS2 [PMID 4326157, 7893153, 11150295, 11479731, 16788062, 17762044]; NARS1; PRPS1L1; SEPHS2.